MKRN4P (Homo sapiens): relations recorded in Comparative Toxicogenomics Database

MKRN4P is affected by S-(1,2-dichlorovinyl)-L-cysteine [PMID 35811015]; lipopolysaccharide [PMID 35811015].